Adverse outcome pathway on photochemical toxicity initiated by light exposure
Adverse outcome pathway 282, AOP-Wiki. Short name: ROS-mediated chemical phototoxicity
OECD status: Under Review

Abstract:
Phototoxicity is an adverse reaction in the light-exposed tissues triggered by normally harmless doses of sunlight (Moore, 1998; Moore, 2002; Roberts, 2001). Recently, high-intensity UV rays from the sun have reached the Earth’s surface with the destruction of the ozone layer, and interest in phototoxic events has increased enormously. Notably, phototoxic reactions against exogenous agents are caused by the combined effects of environmental light and external agents, including drugs, cosmetics, and foods (Epstein, 1983; Stein and Scheinfeld, 2007).
In this AOP, the primary trigger for a compound to be considered with respect to potential to create photochemical and photobiological reactions is the absorption of photon energy from light ranging from 290 to 700 nm. The extent of absorption depends on the wavelength of light and the type of absorbing chromophores in the light-exposed tissues. A molecule is excited by absorption of photon energy, and the photoactivated molecule induces photochemical reactions via energy transfer (type I photochemical reaction) and free radical generation (type II photochemical reaction). These photochemical reactions result in generation of radicals and reactive oxygen species, and the reactive species react with biomolecules. Generated radicals of a target chemical bind to DNA and proteins, resulting in formation of these photo-adducts, and reactive oxygen species (ROS), including singlet oxygen and superoxide, induce oxidation of biomolecules. These key events bring inflammatory events in the light-exposed tissues (Brendler-Schwaab et al. , 2004; Epstein and Wintroub, 1985; Quintero and Miranda, 2000).
This AOP describes the pathway of photochemical toxicity between attack of ROS generated from photoactivated chemicals to membranes and inflammatory events in light-exposed tissues.

Events in order:
1. Molecular initiating event: Increase, Reactive oxygen species [cellular level]
2. Key event: Oxidation of membrane lipids [cellular level]
3. Key event: Oxidation/denatuation of membrane proteins [cellular level]
4. Adverse outcome: Inflamatory events in light-exposed tissues [organ level]

Causal links:
- Increase, Reactive oxygen species -> Oxidation of membrane lipids (adjacent, evidence high, quantitative understanding low)
- Increase, Reactive oxygen species -> Oxidation/denatuation of membrane proteins (adjacent, evidence high, quantitative understanding low)
- Oxidation of membrane lipids -> Inflamatory events in light-exposed tissues (adjacent, evidence high, quantitative understanding low)
- Oxidation/denatuation of membrane proteins -> Inflamatory events in light-exposed tissues (adjacent, evidence high, quantitative understanding low)

Prototypical stressors: Light (290-700 nm); Photoreactive chemicals; Reactive oxygen species

Taxa (evidence): human (high)
Life stages: All life stages (high)
Sex: Mixed (high)

Background:
The primary event in any photosensitization process can be the absorption of photons of the appropriate wavelength, which allows chromophore to reach an excited state. The excitation energy is often transferred to oxygen molecules, followed by generation of ROS. These appear to be the principal intermediate species in the phototoxic response. In cells, this cascade gives rise to local oxidative stress and damage to genomic DNA, proteins, and lipids within cell membranes. From the standpoint of risk assessment, ROS generation from photoirradiated chemicals has been considered to be one of key determinants in recognizing their phototoxic potential. The ROS assay has been designed to assess photoreactivity of pharmaceuticals, of which the principle is to monitor types I and II photochemical reactions of the test chemicals when exposed to simulated sunlight. This simple analytical test could be used to screen potential chemical scaffolds, leads, and candidate drugs to identify and/or select away from those having phototoxic potential. The validation study for the ROS assay has been carried out by the Japan Pharmaceutical Manufacturers Association (JPMA), supervised by the Japanese Center for the Validation of Alternative Methods (JaCVAM). The validation study indicates satisfactory outcomes in terms of transferability, intra- and inter-laboratory variability, and predictive capacity. Thus, a negative result in this ROS assay would indicate a very low probability of phototoxicity, whereas a positive result would be a flag for follow-up assessment. ROS assay was successfully adopted as ICH S10 guideline (2014) and OECD test guideline 495 (2019).

Regulatory relevance (Inflamatory events in light-exposed tissues):
Inflammatory events in light-exposed tissues are considered to be the endpoint of ROS-mediated chemical phototoxicity, especially photoirritant reactions (ICH, 2014, Onoue et al., 2009).

Overall assessment:
The focus of this AOP is on photochemical toxicity, especially photoactivation of target chemicals followed by generation of ROS. ROS generated from photoirradiated chemicals can react with molecules on the membranes, including lipids and proteins, and the reactions may lead to inflammatory events in the UV-exposed tissues.
Phototoxicity is an adverse reaction triggered by normally harmless doses of sunlight. There are two types of photosensitive disorders, endogenous and exogenous phototoxicity, and the observable changes to the sunlight-exposed tissues are essentially detrimental, and include the following appearance; (i) immediate faint erythema during exposure, (ii) delayed erythemal responses, (iii) abnormal keratinisation and vacuolated cells, (iv) formation of desquamating layer, and (v) desquamation (peeling) (Moore, 1998; Moore, 2002; Roberts, 2001). Recently, high-intensity UV rays from the sun have reached the Earth’s surface with the destruction of the ozone layer, and interest in phototoxic events has increased enormously. Notably, phototoxic reactions against exogenous agents are caused by the combined effects of UV irradiation and external agents, including drugs, cosmetics and foods (Stein and Scheinfeld, 2007). Phototoxic skin responses after administration of photosensitive drugs, so-called drug-induced phototoxicity, have been recognized as undesirable side effects, and several classes of drugs, even when not toxic by themselves, may become reactive under exposure to environmental light, inducing undesired phototoxic responses (Epstein, 1983).
The primary trigger for a compound to be considered with respect to potential to create photochemical and photobiological reaction is the absorption of UV and visible light ranging from 290 to 700 nm. The extent of absorption depends on the wavelength of light and the type of absorbing chromophores in the UV-exposed tissues. UV radiation is usually divided into several ranges based on its physiologic effects: (1) UVA (near UV): 320–400 nm (UVA I: 340–400 nm and UVA II: 320–340 nm), (2) UVB (middle UV): 290–320 nm, and (3) UVC (far UV): 180–290 nm (Svensson et al., 2001; Vassileva et al., 1998). The sun emits ultraviolet radiation in the UVA, UVB, and UVC bands, but because of absorption by the atmosphere's ozone layer, the main ultraviolet radiation that reaches the Earth's surface is UVA (Dubakiene and Kupriene, 2006). Absorption of light through the skin and eyes, primarily in the 290–700 nm range, varies with wavelength, such that light in the red region of the spectrum reaches well into the subcutis layer; whereas at 300 nm or shorter wavelength, only an estimated 10% passes through the epidermis (Epstein, 1989). Thus, penetration and absorption of light in the UV-exposed tissues is important factor in drug-induced phototoxicity as Grotthus-Draper law of photobiology states; only light that is absorbed can be active in photochemical and photobiological processes.
When a drug molecule absorbs a photon energy, electrons can be prompted from occupied orbitals (the ground state) to an unoccupied orbital (S1, S2) depending upon bond type and associated energy level. Furthermore, unpaired singlet state electrons (opposite spin) may be converted to triplet state (parallel spin) by inversion of the spin via intersystem crossing of the absorbed energy. To return to the ground state from S1, S2/T1, T2, energy must be dissipated by internal conversion, fluorescence (from singlet state), phosphorescence (from triplet state) or via chemical reaction, giving rise to photoproducts and/or potential external reactions with biomolecules.
In addition, molecular oxygen, a triplet radical in its ground state, appears to be the predominant acceptor of excitation energy as its lowest excited level (singlet state) has a comparatively low value. An energy transfer from excited triplet photosensitizer to the oxygen (type II photochemical reaction) could produce excited singlet oxygen which might, in turn, participate in a lipid- and protein-membrane oxidation or induce DNA damage. An electron or hydrogen transfer could lead to the formation of free radical species (type I photochemical reaction), producing a direct attack on the biomolecules or in the presence of oxygen, to evolve towards secondary free radicals such as peroxyl radicals or the very reactive hydroxyl radical, a known intermediate in the oxidative damage of biomolecules. This toxic pathway corresponds to successive reactions which involve the appearance of superoxide anion radical, its dismutation to from hydrogen peroxide followed with the hydrogen peroxide reduction to form hydroxyl radical. Herein, excitation of the drug by light may give rise to ROS such as singlet oxygen and superoxide, which may be one of causative molecules for the drug-induced phototoxicity (Brendler-Schwaab et al., 2004; Epstein and Wintroub, 1985).

Domain of applicability:
Chemicals: This AOP applies to a wide range of chemicals. Phototoxic chemicals are recognized to have following characteristics: (i) absorption of light within the range of natural sunlight (290-700 nm); (ii) generation of a reactive species following absorption of UV-visible light; (iii) distribution to light-exposed tissues (e.g., skin and eye) (ICH S10).
Sex: This AOP applies to both males and females.
Life stages: The relevant life stages for this AOP are all life stages after born.
Taxonomic: This AOP mainly applies to human.

Essentiality of the key events:
The essentiality of KEs for this AOP was rated high on the basis of experimental evidence in the investigations related to each of KEs and published guidelines. For details see the table on “Support for Essentiality of KEs”.

Weight of evidence:
Support for biological plausibility of KERs
MIE => KE 1 | Generated ROS from photoactivated chemicals can react with membrane lipids, and oxidation of membrane lipids could be occurred. | Biological Plausibility of the MIE => KE 1 is high. The relationship between MIE and KE 1 is consistent with chemical and biological knowledge (Girotti, 1990; Girotti, 2001; Onoue and Tsuda, 2006).
MIE => KE 2 | Generated ROS from photoactivated chemicals can react with membrane proteins, and oxidation/denaturation of membrane proteins could be occurred. | Biological Plausibility of the MIE => KE 2 is high. The relationship between MIE and KE 2 is consistent with biological knowledge (Dalle Carbonare and Pathak, 1992; Valenzeno, 1987).
KE 1 => AO | Oxidation of membrane lipids relates with damage produced in the cellular membrane, leading to inflammatory events. | Biological Plausibility of the KE 1 => AO is high. The relationship between KE 1 and AO is consistent with biological knowledge (Castell et al., 1994).
KE 2 => AO | Oxidation/denaturation of protein provides the necrosis of the living tissues as an inflammatory event. | Biological Plausibility of the KE 2 => AO is high. The relationship between KE 2 and AO is consistent with biological knowledge (Dalle Carbonare and Pathak, 1992; Opie, 1962).
Support for Essentiality of KEs
MIE | ROS generation from photoactivated chemicals | High; well-accepted generation of reactive oxygen species from photo-activated chemicals associated with phototoxic reactions with 200 of chemicals evaluated in qualitative endpoints (Onoue et al., 2014; Onoue et al., 2013a; Onoue et al., 2008a; Onoue and Tsuda, 2006; Seto et al., 2013b). The event has described in ICH S10 guideline as a crucial factor of phototoxic reactions (ICH, 2014).
KE 1 | Oxidation of membrane lipids | High; Oxidative stress to lipids associated with the phototoxic reactions (Girotti, 1990; Girotti, 2001; Onoue and Tsuda, 2006).
KE 2 | Oxidation/denaturation of membrane proteins | High; accepted oxidation/denaturation of proteins associated with the phototoxic reactions (Dalle Carbonare and Pathak, 1992; Valenzeno, 1987).
Adverse outcome | Inflammatory events in sunlight-exposed tissues | Photoreactive agents indicated inflammatory events, including edema, dyskeratosis, and necrosis, in light-exposed tissues after sunlight exposure (Moore, 1998; Moore 2002; Roberts, 2001).
Empirical Support for KERs
MIE => KE 1: ROS generation leads to Oxidation of membrane lipids | Empirical support of the MIE => KE 1 is strong. Rationale: Lipid peroxidation was occurred by ROS-generating chemicals under exposure to simulated sunlight (Onoue et al., 2011, Onoue and Tsuda, 2006). A photoreactive chemical indicated dose-dependent increases in ROS generation and lipid peroxidation after exposure to a fixed dose of simulated sunlight (Seto et al., 2013a).
MIE => KE 2: ROS generation leads to Oxidation/denaturation of membrane proteins | Empirical support of the MIE => KE 2 is moderate. Rationale: ROS generated from photosensitizing agents led to oxidation and denaturation of proteins (Dalle Carbonare and Pathak, 1992).
KE 1 => AO: Oxidation of membrane lipids leads to Inflammatory events | Empirical support of the KE 1=> AO is strong. Rationale: Increases in lipid peroxidation and inflammatory-related cytokines were observed in the murine skin, and naringenin, an anti-oxidant, attenuated these increases in a dose-dependent manner (Martinez et al., 2015). Benzoyl peroxide, a ROS generator, led to lipid peroxidation and GSH depletion, and the changes caused the gene expression of pro-inflammatory cytokines (Valacchi et al., 2001).
KE 2 => AO: Oxidation/denaturation of membrane proteins leads to Inflammatory events | Empirical support of the KE 2=> AO is moderate. Rationale: Denaturation of proteins induced necrosis and inflammatory in the skin (Opie, 1962).

Quantitative considerations:
Although there is empirical information on KERs as described above sections, the overall quantitative understanding of the AOP is insufficient to directly link a measure of KEs to a quantitative prediction of KERs.
As a pre-MIE, light absorption of chemicals is an important event for phototoxic reactions induced by photoreactive chemicals. Quantitative endpoint on absorption of light (290–700 nm) was recognized in the previous report (Henry et al., 2009), and, for photoreactive chemicals, the criterion on molar extinction coefficient (MEC) was determined to be 1,000 M-1·cm-1. Most of chemicals with MEC values of over 1,000 M-1·cm-1 generated significant ROS, including singlet oxygen and/or superoxide (Onoue et al., 2013b; Onoue and Tsuda, 2006), and the qualitative criteria on ROS generation was determined to evaluate chemical phototoxicity (Onoue et al., 2014; Onoue et al., 2013a; Onoue et al., 2008b).

Potential applications:
The MIE and KEs in this AOP could contribute to assays development for photosafety evaluation and an AOP-based IATA construction. AOP-based IATA can be applied for various aims including screening of chemicals, prioritization of chemicals for further testing, and risk assessment.
The regulatory applicability of the AOP would be to use experimental results from assays based on MIE and KEs as indictors for the risk of phototoxic reactions.
Combined use of photobiochemical properties and tissue exposure data would be of help for photosafety evaluation of chemicals. Risk assessment would be possible when exposure data in light-exposed tissues combined with assay data based on AOP.

References:
Brendler-Schwaab S, Czich A, Epe B, Gocke E, Kaina B, Muller L, et al. Photochemical genotoxicity: principles and test methods. Report of a GUM task force. Mutation research. 2004;566:65-91.
Castell JV, Gomez-Lechon MJ, Grassa C, Martinez LA, Miranda MA, Tarrega P. Photodynamic lipid peroxidation by the photosensitizing nonsteroidal antiinflammatory drugs suprofen and tiaprofenic acid. Photochem Photobiol. 1994;59:35-9.
Dalle Carbonare M, Pathak MA. Skin photosensitizing agents and the role of reactive oxygen species in photoaging. J Photochem Photobiol B. 1992;14:105-24.
Dubakiene R, Kupriene M. Scientific problems of photosensitivity. Medicina (Kaunas). 2006;42:619-24.
Epstein JH. Phototoxicity and photoallergy in man. J Am Acad Dermatol. 1983;8:141-7.
Epstein JH. Photomedicine. New York: Plenum press; 1989.
Epstein JH, Wintroub BU. Photosensitivity due to drugs. Drugs. 1985;30:42-57.
Girotti AW. Photodynamic lipid peroxidation in biological systems. Photochem Photobiol. 1990;51:497-509.
Girotti AW. Photosensitized oxidation of membrane lipids: reaction pathways, cytotoxic effects, and cytoprotective mechanisms. J Photochem Photobiol B. 2001;63:103-13.
Henry B, Foti C, Alsante K. Can light absorption and photostability data be used to assess the photosafety risks in patients for a new drug molecule? J Photochem Photobiol B. 2009;96:57-62.
ICH. ICH Guideline S10 Guidance on Photosafety Evaluation of Pharmaceuticals.: International Council on Harmonisation of Technical Requirements for Registration of Pharmaceuticals for Human Use; 2014.
Martinez RM, Pinho-Ribeiro FA, Steffen VS, Caviglione CV, Vignoli JA, Barbosa DS, et al. Naringenin Inhibits UVB Irradiation-Induced Inflammation and Oxidative Stress in the Skin of Hairless Mice. Journal of natural products. 2015;78:1647-55.
Moore DE. Mechanisms of photosensitization by phototoxic drugs. Mutation research. 1998;422:165-73.
Moore DE. Drug-induced cutaneous photosensitivity: incidence, mechanism, prevention and management. Drug safety. 2002;25:345-72.
Onoue S, Hosoi K, Toda T, Takagi H, Osaki N, Matsumoto Y, et al. Intra-/inter-laboratory validation study on reactive oxygen species assay for chemical photosafety evaluation using two different solar simulators. Toxicology in vitro : an international journal published in association with BIBRA. 2014;28:515-23.
Onoue S, Hosoi K, Wakuri S, Iwase Y, Yamamoto T, Matsuoka N, et al. Establishment and intra-/inter-laboratory validation of a standard protocol of reactive oxygen species assay for chemical photosafety evaluation. Journal of applied toxicology : JAT. 2013a;33:1241-50.
Onoue S, Igarashi N, Yamada S, Tsuda Y. High-throughput reactive oxygen species (ROS) assay: an enabling technology for screening the phototoxic potential of pharmaceutical substances. J Pharm Biomed Anal. 2008a;46:187-93.
Onoue S, Kawamura K, Igarashi N, Zhou Y, Fujikawa M, Yamada H, et al. Reactive oxygen species assay-based risk assessment of drug-induced phototoxicity: classification criteria and application to drug candidates. J Pharm Biomed Anal. 2008b;47:967-72.
Onoue S, Seto Y, Ochi M, Inoue R, Ito H, Hatano T, et al. In vitro photochemical and phototoxicological characterization of major constituents in St. John's Wort (Hypericum perforatum) extracts. Phytochemistry. 2011;72:1814-20.
Onoue S, Suzuki G, Kato M, Hirota M, Nishida H, Kitagaki M, et al. Non-animal photosafety assessment approaches for cosmetics based on the photochemical and photobiochemical properties. Toxicology in vitro : an international journal published in association with BIBRA. 2013b;27:2316-24.
Onoue S, Tsuda Y. Analytical studies on the prediction of photosensitive/phototoxic potential of pharmaceutical substances. Pharmaceutical research. 2006;23:156-64.
Opie EL. On the relation of necrosis and inflammation to denaturation of proteins. The Journal of experimental medicine. 1962;115:597-608.
Quintero B, Miranda MA. Mechanism of photosensitization induced by drugs: A general survey. Ars Pharmaceutica. 2000;41:27-46.
Roberts JE. Ocular phototoxicity. J Photochem Photobiol B. 2001;64:136-43.
Seto Y, Inoue R, Kato M, Yamada S, Onoue S. Photosafety assessments on pirfenidone: photochemical, photobiological, and pharmacokinetic characterization. J Photochem Photobiol B. 2013a;120:44-51.
Seto Y, Kato M, Yamada S, Onoue S. Development of micellar reactive oxygen species assay for photosafety evaluation of poorly water-soluble chemicals. Toxicology in vitro : an international journal published in association with BIBRA. 2013b;27:1838-46.
Stein KR, Scheinfeld NS. Drug-induced photoallergic and phototoxic reactions. Expert Opin Drug Saf. 2007;6:431-43.
Svensson CK, Cowen EW, Gaspari AA. Cutaneous drug reactions. Pharmacological reviews. 2001;53:357-79.
Valacchi G, Rimbach G, Saliou C, Weber SU, Packer L. Effect of benzoyl peroxide on antioxidant status, NF-kappaB activity and interleukin-1alpha gene expression in human keratinocytes. Toxicology. 2001;165:225-34.
Valenzeno DP. Photomodification of biological membranes with emphasis on singlet oxygen mechanisms. Photochem Photobiol. 1987;46:147-60.
Vassileva SG, Mateev G, Parish LC. Antimicrobial photosensitive reactions. Archives of internal medicine. 1998;158:1993-2000.